Oncogenic Mechanisms and Therapeutic Targeting of Metabolism in Leukemia and Lymphoma
Oncogenic Mechanisms and Therapeutic Targeting of Metabolism in Leukemia and Lymphoma. Maximilian Stahl, et al. Cold Spring Harb Perspect Med. 2021 Jul;11(7):a035477. PMC8247556, F2

Simplified overview of metabolic pathways in leukemia and lymphoma. Altered and/or enhanced glycolysis, pentose phosphate pathway (PPP), serine biosynthetic pathway, folate/one-carbon cycles, tricarboxylic acid (TCA) cycle, oxidative phosphorylation (OXPHOS), lipid synthesis, and amino acid (AA) metabolism support bioenergetics (red), biomass accumulation (green), redox balance (blue), and differentiation blockade (purple). Most precursors, products, cofactors, and enzymes are intentionally absent for simplicity. (ATP) Adenosine triphosphate, (GTP) guanosine triphosphate, (NAD) nicotinamide adenine dinucleotide, (NADPH) nicotinamide adenine dinucleotide phosphate, (SAM) S-adenosyl methionine, (αKG) alpha-ketoglutarate, (GSH) reduced glutathione.
